PDGFA (platelet-derived growth factor alpha polypeptide)
Signalling relations curated in SPIKE. Organism: Homo sapiens.

- Member of: PDGF-AA (complex); PDGF-AB (complex); PDGF (family)
- Upstream: EGR1 activates (+) PDGFA by transcription regulation [Thiel G 2002, PMID 12384981]